# Cystine (USAN/INN)
KEGG drug D03636
Also called: L-Cystine (JP19)

Properties:
* Formula: C6H12N2O4S2
* Exact mass: 240.0238
* Mol weight: 240.31

Efficacy:
* Supplement (cystine)

Classification:
* Risk category of Japanese OTC drugs > Third-class OTC drugs > Inorganic and organic chemicals > Cystine
* Drugs listed in the Japanese Pharmacopoeia > Chemicals

Comment:
* Same as: C00491

Cross-references:
* CAS: 56-89-3
* PubChem: 47205875
* ChEBI: 16283
* PDB-CCD: IYY[PDBj]
* LigandBox: D03636
* J-GLOBAL: J9.172C
